osm-11
Organism: Caenorhabditis elegans
Protein name: Notch ligand osm-11

Receptors in cell-cell communication lists:
lin-12 (Protein lin-12): listed by Armingol 2022; Notch signaling; secreted; Notch-Ligand to Notch; literature supported